L-histidine biosynthesis in Pseudomonas aeruginosa (strain UCBPP-PA14)

Class: Amino-acid biosynthesis

Sub-pathway: L-histidine from 5-phospho-alpha-D-ribose 1-diphosphate
Step 1 of 9: ATP phosphoribosyltransferase, gene hisG (PA14_57800), UniProt Q02GZ2, EC 2.4.2.17
  1-(5-phospho-beta-D-ribosyl)-ATP + diphosphate = 5-phospho-alpha-D-ribose 1-diphosphate + ATP [RHEA:18473]
  Location: Cytoplasm
  Function: Catalyzes the condensation of ATP and 5-phosphoribose 1-diphosphate to form N'-(5'-phosphoribosyl)-ATP (PR-ATP). Has a crucial role in the pathway because the rate of histidine biosynthesis seems to be controlled primarily by regulation of HisG enzymatic activity.
  Evidence for the pathway: by sequence model
Step 1 of 9: ATP phosphoribosyltransferase regulatory subunit, gene hisZ (PA14_65250), UniProt Q02F79
  Location: Cytoplasm
  Function: Required for the first step of histidine biosynthesis. May allow the feedback regulation of ATP phosphoribosyltransferase activity by histidine.
  Evidence for the pathway: by sequence model
Step 2 of 9: Phosphoribosyl-ATP pyrophosphatase, gene hisE (PA14_66950), UniProt Q02EV0, EC 3.6.1.31
  1-(5-phospho-beta-D-ribosyl)-ATP + H2O = 1-(5-phospho-beta-D-ribosyl)-5'-AMP + diphosphate + H(+) [RHEA:22828]
  Location: Cytoplasm
  Evidence for the pathway: by sequence model
Step 3 of 9: Phosphoribosyl-AMP cyclohydrolase, gene hisI (PA14_66940), UniProt Q02EV1, EC 3.5.4.19
  1-(5-phospho-beta-D-ribosyl)-5'-AMP + H2O = 1-(5-phospho-beta-D-ribosyl)-5-[(5-phospho-beta-D-ribosylamino)methylideneamino]imidazole-4-carboxamide [RHEA:20049]
  Cofactors: Mg(2+), Zn(2+)
  Location: Cytoplasm
  Function: Catalyzes the hydrolysis of the adenine ring of phosphoribosyl-AMP.
  Evidence for the pathway: by sequence model
Step 4 of 9: 1-(5-phosphoribosyl)-5-[(5-phosphoribosylamino)methylideneamino] imidazole-4-carboxamide isomerase, gene hisA (PA14_67890), UniProt Q02EM5, EC 5.3.1.16
  1-(5-phospho-beta-D-ribosyl)-5-[(5-phospho-beta-D-ribosylamino)methylideneamino]imidazole-4-carboxamide = 5-[(5-phospho-1-deoxy-D-ribulos-1-ylimino)methylamino]-1-(5-phospho-beta-D-ribosyl)imidazole-4-carboxamide [RHEA:15469]
  Location: Cytoplasm
  Evidence for the pathway: by sequence model
Step 5 of 9: Imidazole glycerol phosphate synthase subunit HisF, gene hisF (PA14_67880), UniProt Q02EM6, EC 4.3.2.10
  5-[(5-phospho-1-deoxy-D-ribulos-1-ylimino)methylamino]-1-(5-phospho-beta-D-ribosyl)imidazole-4-carboxamide + L-glutamine = D-erythro-1-(imidazol-4-yl)glycerol 3-phosphate + 5-amino-1-(5-phospho-beta-D-ribosyl)imidazole-4-carboxamide + L-glutamate + H(+) [RHEA:24793]
  Location: Cytoplasm
  Evidence for the pathway: by sequence model
Step 6 of 9: Imidazoleglycerol-phosphate dehydratase, gene hisB (PA14_67930), UniProt Q02EM2, EC 4.2.1.19
  D-erythro-1-(imidazol-4-yl)glycerol 3-phosphate = 3-(imidazol-4-yl)-2-oxopropyl phosphate + H2O [RHEA:11040]
  Location: Cytoplasm
  Evidence for the pathway: by sequence model
